Candidate Homo sapiens genes, from OCR of the figure and alias matching: RHOA, VASP, ITGAV, FLNA, FLNB, LAMA3, VCL, PARVA, CAPN2, ILK, CDC42, PTEN, CAV2, PTK2, FYN, BIRC2, BAD

Caption: We identified the Kyoto Encyclopedia of Genes and Genomes (KEGG) focal adhesion pathway as enriched with multiple virulence factor targets. The majority (17 of 20) of host proteins interacting with B. mallei virulence factors in this pathway belong to a connected sub-pathway of proteins (yellow boxes and red lines), mainly grouped at the beginning of the pathway. This observation implied that receptors and signaling molecules were likely B. mallei targets, corroborating previous observations that pathogens tend to interfere with host processes related to cell communication and actin cytoskeleton organization. The pathway diagram for the focal adhesion pathway was adapted from the KEGG pathway map [] with permission from the KEGG database administrators.
Paper: Mining Host-Pathogen Protein Interactions to Characterize Burkholderia mallei Infectivity Mechanisms. Vesna Memišević, et al. PLoS Comput Biol. 2015 Mar;11(3):e1004088. PMC4349708, F3
Pathway figure: Mining Host-Pathogen Protein Interactions to Characterize Burkholderia mallei Infectivity Mechanisms
